Fusaric Acid
organism not stated, Comparative Toxicogenomics Database, MeSH D005669

Fusaric Acid results in decreased activity of protein:
- DBH (PMID 63668)
